MNXR137818: Spermidine dehydrogenase

Reaction: FADH2 (MNXM1105762) + 2 H(+) (MNXM1) + propane-1,3-diamine (MNXM350) + 4-aminobutanal (MNXM422) = spermidine (MNXM124) + FAD (MNXM1364149) + H2O (WATER)
Mass and charge balanced.

The same reaction in each source database:
- ModelSEED rxn13906 (Spermidine dehydrogenase; SPMDDH): H2O + FAD + Spermidine = 4-Aminobutanal + 1,3-Propanediamine + FADH2
